Pathway figure: Reciprocal regulation of cellular mechanics and metabolism
Paper: Reciprocal regulation of cellular mechanics and metabolism. Tom MJ Evers, et al. Nat Metab. ;3(4):456-468. PMC8863344, F2
Candidate Homo sapiens genes, from OCR of the figure and alias matching: CDH1, TRIM21, RHO, SRC

Caption: Intracellular mechanosensation pathways that accelerate glycolysis. (a) Cytoskeleton filaments and their dynamics. (b) Cell-cell adhesion forces are sensed through E-cadherin, which forms a complex with and activates liver kinase B1 (LKB1) as well as AMPK. AMPK and the membrane-cytoskeletal protein vinculin are phosphorylated by LKB1 and tyrosine-protein kinase Abl, respectively. Vinculin activity enhances actin remodelling through the Rho/ROCK pathway, whereas AMPK promotes glucose uptake and ATP production in order to maintain energy supply to adhesions. (c) Stimulation of receptor tyrosine kinases by growth factors activates PI3K, resulting in generation of PIP3, and recruitment and activation of GTP-Rac, which promotes actin fibre remodelling. (d) Cell-matrix forces are sensed through integrins in focal adhesion complexes, which promote actin remodelling through Rho/ROCK and JNK/p38 signaling. Actin fibre remodelling, integrates all three signaling pathways, and enhances transcriptional activity of YAP/TAZ as well as release of glycolytic enzymes in the cytosol. The cytoskeleton also sequesters TRIM21 from the cytosol, preventing proteasomal-mediated degradation of PFK. These processes culminate in acceleration of glucose metabolism.FAK, focal adhesion kinase; MLC, myosin light chain; MLCK, myosin light-chain kinase; p38, P38 mitogen-activated protein kinase; PIP2, phosphatidylinositol 4,5-bisphosphate; PIP3, phosphatidylinositol (3,4,5)-trisphosphate; ROCK, Rho-associated kinase; RTK, receptor tyrosine kinase; Src, proto-oncogene tyrosine-protein kinase.
